Pathway figure: Illustration of vomeronasal neuron signaling pathway
Paper: TRICK or TRP? What Trpc2−/− mice tell us about vomeronasal organ mediated innate behaviors. C. Ron Yu. Front Neurosci. 2015;9:221. PMC4477137, F1

Caption: Illustration of vomeronasal neuron signaling pathway. Binding of ligands to their cognate receptors trigger the activation of Gαi2/Gαo, which in turn activate the phospholipase C (PLC) to produce inositol- 1, 4, 5 - triphosphate (IP3) and diacylglycerol (DAG). DAG activates Trpc2 channel, leading to influx of cationic ions, including Ca2+, whereas IP3 triggers release of Ca2+ from intracellular stores. Elevated intracellular Ca2+ in turn activates calcium-activated chloride conductance (CACC) and the small conductance calcium-activated potassium channel SK3. Activation of G protein also releases βγ subunits, which activate the G-protein activated inward rectifier channel (GIRK). Both GIRK and SK3 mediate influx of potassium to depolarize the VSN because of a high extracellular [K+] in the vomeronasal lumenal mucus. Elevated Ca2+ can also activates the large conductance calcium-activated potassium channel BK and an unidentified calcium-activated non-selective (CaNS) cationic channel. These two conductance may reside in the dendrite or in the cell body.
